RHEA:13369: isoprene synthase

Enzyme classification: EC 4.2.3.27, isoprene synthase
Equation: dimethylallyl diphosphate = isoprene + diphosphate
Participants:
- dimethylallyl diphosphate [prenyl diphosphate(3−)]: CHEBI:57623; formula C5H9O7P2, charge -3; SMILES CC(C)=CCOP(=O)([O-])OP(=O)([O-])[O-]
- isoprene: CHEBI:35194; formula C5H8, charge 0; SMILES C=CC(=C)C
- diphosphate [diphosphate(3−)]: CHEBI:33019; formula HO7P2, charge -3; SMILES O=P([O-])([O-])OP(=O)([O-])O
Reaction SMILES (left to right): CC(C)=CCOP(=O)([O-])OP(=O)([O-])[O-]>>C=CC(=C)C.O=P([O-])([O-])OP(=O)([O-])O
Status: approved, chemically balanced.
Gene Ontology function: GO:0034009 isoprene synthase activity
Cross-references: MetaCyc 4.2.3.27-RXN; KEGG R08199

Enzymes curated in Swiss-Prot (4 proteins, 4 organisms):
- Populus alba (White poplar): ISPS, Isoprene synthase, chloroplastic (Q50L36; physiological direction left-to-right; experimental; PMID:15848197)
- Populus canescens (Grey poplar) (Populus tremula x Populus alba): ISPS, Isoprene synthase, chloroplastic (Q9AR86; experimental; PMID:11506373)
- Pueraria montana var. lobata (Kudzu vine) (Pueraria lobata): ISPS, Isoprene synthase, chloroplastic (Q6EJ97; experimental; PMID:15653811)
- Populus tremuloides (Quaking aspen): ISPS, Isoprene synthase, chloroplastic (Q7XAS7; by similarity)

Literature: PMID:12054742, PMID:11506373, PMID:15848197, PMID:16052321, PMID:20624401
